C1b-C2b:*-*:C1c+C2c-C2c+C2b; C1c-C2c:N1a+*-*+O1a:C1b+C6a-C2b+C6a; C2c-C2b:X-*:C1b+C2a-C2b+C2a
KEGG reaction class RC00756 (atom-type changes at the reaction centre, the different atoms and the matched atoms)

Substrate-product pairs:
- 2-Hydroxy-2,4-pentadienoate / 2-Amino-4-chloro-4-pentenoic acid

Reactions:
- 2-Amino-4-chloro-4-pentenoic acid + H2O <=> 2-Hydroxy-2,4-pentadienoate + Cl- + Ammonia (R02605)
